Isosorbide dinitrate (JP19/USP/INN)
KEGG drug D00516
Also called: Dilatrate-sr (TN); Isordil (TN)

## Properties
Formula: C6H8N2O8
Exact mass: 236.0281
Mol weight: 236.14

## Efficacy
Vasodilator (coronary)

## Diseases
Angina pectoris

## Class
Cardiovascular agent
DG01657  Nitrovasodilator

## Products
ISOSORBIDE DINITRATE (American Health Packaging), ISOSORBIDE DINITRATE (Aphena Pharma Solutions - Tennessee), ISOSORBIDE DINITRATE (AvKARE), ISOSORBIDE DINITRATE (AvPAK), ISOSORBIDE (BluePoint Laboratories), ISOSORBIDE DINITRATE (Bryant Ranch Prepack), ISOSORBIDE DINITRATE (Cadila Healthcare Limited), ISOSORBIDE DINITRATE (Cardinal Health), ISOSORBIDE DINITRATE (Golden State Medical Supply), ISOSORBIDE DINITRATE (Hikma Pharmaceuticals USA), ISOSORBIDE DINITRATE (Major Pharmaceuticals), ISOSORBIDE DINITRATE (McKesson Corporation dba SKY Packaging), ISOSORBIDE DINITRATE (NCS HealthCare of KY), ISOSORBIDE DINITRATE (Northstar Rx LLC), ISOSORBIDE DINITRATE (Par Pharmaceutical), ISOSORBIDE DINITRATE (REMEDYREPACK), ISOSORBIDE DINITRATE (REMEDYREPACK), ISOSORBIDE DINITRATE (REMEDYREPACK), ISOSORBIDE DINITRATE (REMEDYREPACK), ISOSORBIDE DINITRATE (Sandoz), ISOSORBIDE DINITRATE (Zydus Pharmaceuticals (USA))

## Classification
Anatomical Therapeutic Chemical (ATC) classification > C CARDIOVASCULAR SYSTEM > C01 CARDIAC THERAPY > C01D VASODILATORS USED IN CARDIAC DISEASES > C01DA Organic nitrates > C01DA08 Isosorbide dinitrate
Anatomical Therapeutic Chemical (ATC) classification > C CARDIOVASCULAR SYSTEM > C05 VASOPROTECTIVES > C05A AGENTS FOR TREATMENT OF HEMORRHOIDS AND ANAL FISSURES FOR TOPICAL USE > C05AE Muscle relaxants > C05AE02 Isosorbide dinitrate
USP drug classification > Cardiovascular Agents > Vasodilators > Vasodilators, Direct-acting Arterial/Venous > Isosorbide Dinitrate
Therapeutic category of drugs in Japan > 2  Agents affecting individual organs > 21  Cardiovascular agents > 217  Vasodilators > 2171  Coronary dilators
Drug groups > Cardiovascular agent > DG01657  Nitrovasodilator > DG01270  Isosorbide nitrate
Drugs listed in the Japanese Pharmacopoeia > Chemicals
Pharmacogenomic biomarkers [br08341.html] > Polymorphisms and mutations affecting drug response

## Comment
Organic nitrate
Osmotic diuretics
Nitric oxide donor
Same as: C07456
Therapeutic category: 2171
ATC code: C01DA08 C05AE02
Chemical structure group: DG01270
Product (DG01270): D00516<JP/US> D00630<JP/US>
Product (mixture): D10209<US>

## Cross-references
CAS: 87-33-2
PubChem: 7847582
ChEBI: 6061
LigandBox: D00516
J-GLOBAL: J3.899G
